Il4i1 (MGI:MGI:109552)
Organism: Mus musculus
Type: Gene Ontology causal activity model

Annotated activities:
- Il4i1 has L-amino-acid oxidase activity [PMID 15383589]
- Il4i1 acts causally upstream of or within aromatic amino acid metabolic process [PMID 15383589]
Other statements:
- Il4i1 (located in lysosome) [PMID 15383589]